Crosstalk between metabolism pathway and microbiota in cancer
Crosstalk between metabolic reprogramming and microbiota: implications for cancer progression and novel therapeutic opportunities. Xingchen Li, et al. Front Immunol. 2025;16(NA). PMC12129893, F3

Crosstalk between metabolism pathway and microbiota in cancer. The crosstalk between metabolism pathway and microbiota regulates multiple physiological and pathological responses, including cancer progression and reshaping the TME

Possible Homo sapiens genes, matched automatically to the figure's text: PLAUR, FOS, FOSB, JUN, JUNB, JUND, EPHB2, MAPK1, MAPK3, TNFRSF9, SPP1, HLA-C, AHR, IL12A, CD274, AKT1, AKT2, AKT3, IL17A
